Pathway figure: Effects of statin on mevalonate pathway
Paper: Statins Inhibit Monocyte Chemotactic Protein 1 Expression in Endometriosis. Hakan Cakmak, et al. Reprod Sci. 2012 Jun;19(6):572-579. PMC3439122, F1
Automatic matches of the figure's words to Mus musculus gene names (unchecked): Ie, ras, Rho

Caption: Effects of statin on mevalonate pathway. The beneficial effects of statins may extend beyond their effects on serum cholesterol levels. The inhibition of HMG-CoA reductase blocks the production of mevalonic acid, a precursor for both cholesterol and several isoprenoid intermediates. Some of these intermediates are substrates for the posttranslational isoprenylation of various proteins involved in cell signaling. HMG-CoA indicates 3-Hydroxy-3-methylglutaryl coenzyme A.
